Organism: Saccharomyces cerevisiae S288C
Source: YMDB

Reactions of these enzymes among the pathway's metabolites:
1. Palmityl-CoA + L-Serine => 3-Dehydrosphinganine + Carbon dioxide; enzyme: Serine palmitoyltransferase 1 (LCB1)
2. Palmityl-CoA + L-Serine => 3-Dehydrosphinganine + Carbon dioxide + Coenzyme A; enzyme: Serine palmitoyltransferase 1 (LCB1)
3. stearoyl-CoA + Phytosphingosine => Coenzyme A + hydron + N-stearoylphytosphingosine; enzyme: Ceramide synthase subunit LIP1 (LIP1)

Proteins:
Serine palmitoyltransferase 1 (LCB1, YMR296C, P25045); Ceramide synthase subunit LIP1 (LIP1, SCY_4480, A6ZN14)

Metabolites:
Coenzyme A; Palmitic acid; Adenosine monophosphate; Adenosine triphosphate; L-Serine; 3-Dehydrosphinganine; Pyrophosphate; Phytosphingosine; Palmityl-CoA; Sphinganine; NADPH; NADP; trans-octadec-2-enoyl-CoA; 3-oxooctadecanoyl-CoA; palmitoyl-CoA; malonyl-CoA; stearoyl-CoA; cerotic acid; hydron; water; oxygen; Carbon dioxide; (2S,3S,4R)-2-aminoicosane-1,3,4-triol; 4-Hydroxysphinganine; (3R)-3-hydroxy-stearoyl-CoA; N-stearoylphytosphingosine

Pathway: Biosynthesis of unsaturated fatty acids (stearoyl) (PW002435)